Relations of Homo sapiens STAU2-AS1 in Comparative Toxicogenomics Database, through Pathway Commons

STAU2-AS1 is affected by aflatoxin B1 [PMID 30157460]; aristolochic acid A [PMID 33212167].